Trehalose metabolic pathways widely distributed in bacteria
Trends in bacterial trehalose metabolism and significant nodes of metabolic pathway in the direction of trehalose accumulation. Rohit Ruhal, et al. Microb Biotechnol. 2013 Sep;6(5):493-502. PMC3918152, F1

Automatic matches of the figure's words to Homo sapiens gene names (unchecked): TREH
